Pathway figure: Terminal telomeric complex
Paper: Telomeres in Plants and Humans: Not So Different, Not So Similar. Petra Procházková Schrumpfová, et al. Cells. 2019 Jan;8(1):58. PMC6356271, F2
Possible Homo sapiens genes, matched automatically to the figure's text: GAR1, NOP10, NHP2, TPP1, STN1, TEN1, POT1, ATM, ATR, TRB, GCG, TERT, CTC1

Caption: An integrative schematic view of the human and plant terminal telomeric complex. (A) Human active telomerase is associated with Hsp90 and p23 chaperones as well as with TR associated conserved scaffold proteins of box H/ACA small nucleolar RNAs (dyskerin, NHP2, NOP10, GAR1). Mammalian shelterin proteins (TRF1/2, RAP1, TIN2, TPP1, and POT1) modulate access to the telomerase complex and the ATR/ATM-dependent DNA damage response pathway. The CST complex (CTC1-STN1-TEN1) affects telomerase and DNA polymerase α recruitment to the chromosomal termini, and, thus, coordinates G-overhang extension by telomerase with fill-in synthesis of the complementary C-strand (blue dashed line). G-quadruplexes, D-loops, and t-loops during telomere replication are resolved by RTEL helicase. HOT1 directly binds double strand telomere repeats and associates with the active telomerase. Telomere nucleosomes show a shorter periodicity than that in the other parts of chromosomes. For human telomere histone modifications, see . (B) Arabidopsis telomerase is associated with TRB proteins as well as with POT1a that interacts with the dyskerin orthologue CBF5. Plants possess all orthologue proteins of conserved scaffold box H/ACA of small nucleolar RNAs (CBF5, GAR1, NOP10, NHP2). Moreover, TRB proteins interact with the telomeric sequence due to the same myb-like binding domain as that in mammalian TRF1/2. TRB proteins interact with TERT and POT1b, and, when localized at chromosomal ends, they are eligible to function as components of the plant shelterin complex. An evolutionarily conserved CST complex is suggested to coordinate the unique requirements for efficient replication of telomeric DNA in plants as well as in other organisms. In addition, plant RTEL contributes to telomere homeostasis. For the sake of clarity, only the situation in telomere with 3′ overhang is depicted. For plant telomere histone modifications, see .
